MNXR195426: 3,4DHBZ1t LPAREN pp RPAREN

Reaction: PMF (MNXM01) [side 1] + 3,4-dihydroxybenzoate (MNXM1137687) [side 1] = PMF (MNXM01) [side 2] + 3,4-dihydroxybenzoate (MNXM1137687) [side 2]
Mass and charge balanced. Transport between compartments.

The same reaction in each source database:
- BiGG 3_4DHBZ1t_pp (3,4DHBZ1t LPAREN pp RPAREN): H+ [cytosol] + 3,4-Dihydroxybenzoate [cytosol] = H+ [periplasm] + 3,4-Dihydroxybenzoate [periplasm]
- ModelSEED rxn12671 (3,4-dihidroxy benzoate reversible trasporter via proton symport.; 3,4DHBZ1t(pp)): H+ [outside] + Protocatechuate [outside] = H+ [inside] + Protocatechuate [inside]
